MNXR194337: reaction in the MetaNetX namespace

Reaction: reduced [NADPH--hemoprotein reductase] + (5Z,8Z,11Z,14Z)-eicosatetraenoate + O2 = oxidized [NADPH--hemoprotein reductase] + 8,9-epoxy-(5Z,11Z,14Z)-eicosatrienoate + H2O
Not balanced or not checked.
Compounds:
- reduced [NADPH--hemoprotein reductase] (MNXM1090405; rheaG:11964)
- (5Z,8Z,11Z,14Z)-eicosatetraenoate (MNXM1107770; chebi:32395), C20H31O2, charge -1, SMILES CCCCC/C=C\C/C=C\C/C=C\C/C=C\CCCC(=O)[O-]
- O2 (MNXM735438; chebi:15379), O2, charge 0, SMILES O=O
- oxidized [NADPH--hemoprotein reductase] (MNXM1090406; rheaG:11965)
- 8,9-epoxy-(5Z,11Z,14Z)-eicosatrienoate (MNXM6139; chebi:84025), C20H31O3, charge -1, SMILES CCCCC/C=C\C/C=C\CC1OC1C/C=C\CCCC(=O)[O-]
- H2O (WATER; mnx:WATER), H2O, charge 0, SMILES [H]O[H]

The same reaction in each source database:
- Rhea 64984: (5Z,8Z,11Z,14Z)-eicosatetraenoate + reduced [NADPH--hemoprotein reductase] + O2 = 8,9-epoxy-(5Z,11Z,14Z)-eicosatrienoate + oxidized [NADPH--hemoprotein reductase] + H2O + H(+)
